Protons
Magallana angulata, Comparative Toxicogenomics Database, MeSH D011522

Effects on cell and tissue processes:
- [Arsenicals co-treated with Protons] results in increased glutathione derivative biosynthetic process, in Tissues (PMID 26760276)
- [Arsenicals co-treated with Protons] results in decreased one-carbon metabolic process, in Tissues (PMID 26760276)
- Protons results in decreased one-carbon metabolic process, in Tissues (PMID 26760276)
